LINC02843 (Homo sapiens): relations recorded in Comparative Toxicogenomics Database

LINC02843 is affected by benzo[a]pyrene [PMID 27901495].